Iron
Oryctolagus cuniculus, Comparative Toxicogenomics Database, MeSH D007501

Interactions in context:
- Ethylmaleimide results in decreased uptake of [Iron binds to TF protein] (PMID 8735697)
- [Iron binds to TF protein] inhibits the reaction [[Manganese binds to TF protein] which results in increased uptake of Manganese] (PMID 8735697)
- oxophenylarsine results in decreased uptake of [Iron binds to TF protein] (PMID 8735697)

Effects on cell and tissue processes:
- [Ammonium Chloride results in decreased endosomal lumen acidification] which results in decreased uptake of Iron, in Reticulocytes, Cells, Cultured (PMID 8735697)
- [bafilomycin A1 results in decreased endosomal lumen acidification] which results in decreased uptake of Iron, in Reticulocytes, Cells, Cultured (PMID 8735697)
- [Iron binds to TF protein] which results in increased iron ion import across plasma membrane, in Reticulocytes, Cells, Cultured (PMID 8735697)
- [Iron binds to TF protein] inhibits the reaction [[Manganese binds to TF protein] which results in increased manganese ion transmembrane transport], in Reticulocytes, Cells, Cultured (PMID 8735697)
- [Ethylmaleimide results in decreased positive regulation of endocytosis] results in decreased uptake of [Iron binds to TF protein], in Reticulocytes, Cells, Cultured (PMID 8735697)
- [Ethylmaleimide results in decreased positive regulation of endocytosis] which results in decreased uptake of Iron, in Reticulocytes, Cells, Cultured (PMID 8735697)
- [oxophenylarsine results in decreased positive regulation of endocytosis] results in decreased uptake of [Iron binds to TF protein], in Reticulocytes, Cells, Cultured (PMID 8735697)
- [oxophenylarsine results in decreased positive regulation of endocytosis] which results in decreased uptake of Iron, in Reticulocytes, Cells, Cultured (PMID 8735697)
